Novel insights into the dectin-1 signaling pathway
Antifungal Innate Immunity: A Perspective from the Last 10 Years. Fabián Salazar, et al. J Innate Immun. 2018 Dec;10(5-6):373-397. PMC6784043, F1

Novel insights into the dectin-1 signaling pathway. Following dectin-1 engagement, Src-dependent phosphorylation of the dectin-1 ITAM results in Syk activation. The E3 ubiquitin ligase CBLB ubiquitinates dectin-1 and Syk inhibiting downstream immune responses. Downstream of Syk, PKCδ phosphorylates CARD9 and promotes the assembly of the CARD9/Bcl10/MALT1 complex, which subsequently activates the canonical NF-κB pathway to induce proinflammatory cytokines. Dectin-1 also activates NF-κB via the Raf-1 signaling cascade. Vav proteins and the ubiquitin ligase TRIM62 are newly identified molecules that can regulate CARD9 activation. CD23 is a recently described CLR that is upregulated upon dectin-1 engagement and leads to nitric oxide production. Activatory signals are in blue, inhibitory signals are in red.

Automatic matches of the figure's words to Homo sapiens gene names (unchecked): SYK, CBLB, RAF1, TRIM62, PLCG2, CARD9, BCL10, MALT1, NOS2
